wee1 (ZFIN:ZDB-GENE-030131-5268)
GO-CAM causal activity model. Organism: Danio rerio.

Annotated activities:
- wee1 acts causally upstream of or within response to light stimulus [direct assay: PMID 16000406]